Candidate Homo sapiens genes, from OCR of the figure and alias matching: AZU1, HDLBP, SLBP, STAM2, HEBP1, GFPT1, TRBV20OR9-2, TRA, TRB, TRD, TRG

Caption: The hexosamine biosynthesis pathway (HBP) produces the metabolite, UDP‐GlcNAc, that is used for N‐ and O‐glycosylation of proteins, lipids and nucleic acids. The de novo synthesis of UDP‐GlcNAc is catalyzed by GFAT, which utilizes glutamine and the glycolysis metabolite, fructose‐6‐phosphate, to produce glucosamine‐6‐phosphate. Metabolites from the TCA cycle (acetyl‐CoA) and pyrimidine biosynthesis (UTP) are also utilized by the HBP to produce UDP‐GlcNAc. Salvage metabolites, such as glucosamine (GlcN) and N‐acetyl‐glucosamine (GlcNAc) can also be used to produce UDP‐GlcNAc
Paper: Food for thought: Nutrient metabolism controlling early T cell development. Guy Werlen, et al. Bioessays. 2024 Nov 06;47(1). PMC11662157, F3
Pathway figure: Hexosamine biosynthesis pathway (HBP) produces the metabolite, UDP‐GlcNAc, that is used for N‐ and O‐glycosylation of proteins, lipids and nucleic acids
